Relations of Homo sapiens PRKCG in PhosphoSitePlus, through Pathway Commons

PRKCG controls phosphorylation of APTX [PMID 19561170]; ARHGEF7 [PMID 15302935, 16674116, 17494752, 17870612, 18212344, 18220336 and 53 more]; C5AR1 [PMID 7642584, 10636859, 12464600, 17145764]; CD5 [PMID 11123317]; CHAT [PMID 12486117, 15381704]; DAB2 [PMID 10542228, 11812785, 15280374, 23186163, 24719451]; DNAJC5 [PMID 14997482, 16083285, 17137347, 17924679, 18088087, 18452278 and 45 more]; GRK2 [PMID 11042191]; GSK3A [PMID 10716737, 11035810, 11085518, 11254732, 11289110, 11331582 and 92 more]; GSK3B [PMID 7980435, 8985174, 9722592, 10716737, 11035810, 11254732 and 341 more]; HSP90AA1 [PMID 24117238, 26804907]; KCNC4 [PMID 7993631, 9649584, 21712546]; KIR3DL1 [PMID 17911614]; MAPT [PMID 7706316, 9108484, 9614189, 10090741, 11104762, 17562708 and 6 more]; MMP14 [PMID 19458085, 22002060, 22315223, 28655772]; NADK [PMID 18212344, 18669648, 19276368, 19690332, 20058876, 20166139 and 20 more]; NGFR [PMID 19710323]; RPS6KB2 [PMID 12529391]; TRPC3 [PMID 21653882].